Pathway figure: Isobutyrate confers resistance to inflammatory bowel disease through host–microbiota interactions in pigs
Paper: Isobutyrate Confers Resistance to Inflammatory Bowel Disease through Host–Microbiota Interactions in Pigs. Xiuyu Fang, et al. Research (Wash D C). 2025 May 08;8(NA). PMC12059313, F8
Possible Homo sapiens genes, matched automatically to the figure's text: MICE, PIGS, MYD88, NLRP3, AHR, CD4, FOXP3

Caption: Isobutyrate confers resistance to inflammatory bowel disease through host–microbiota interactions in pigs. Isobutyrate levels are significantly decreased in CD patients (A) and DSS-induced colitis of mice and pigs (B and C), and supplementation with isobutyrate alleviates colitis in piglets. Mechanistically, isobutyrate can increase the relative abundance of L. reuteri, thereby increasing the production of indole-3-lactic acid, regulating aryl hydrocarbon receptor expression and downstream signaling pathways, and regulating Foxp3+ CD4+ T-cell recruitment to alleviate colitis. Isobutyrate can directly activate G protein-coupled receptor 109A, promote the expression of Claudin-1, and improve intestinal barrier function. In addition, isobutyrate can increase the production of intestinal SCFAs and 3-hydroxybutyric acid and inhibit the TLR4/MyD88/NF-κB signaling pathway to suppress intestinal inflammation. In conclusion, our findings demonstrate that isobutyrate confers resistance to IBD through host–microbiota interactions, providing a theoretical basis for the use of isobutyrate in alleviating colitis (created with Biorender.com)
